Prom2 (MGI:MGI:2138997)
GO-CAM causal activity model. Organism: Mus musculus.

Other statements:
- Prom2 (located in plasma membrane) [PMID 12514187]